Reaction: 4-methylbenzyl alcohol:NAD+ oxidoreductase
KEGG reaction R05282

[Equation]
4-Methylbenzyl alcohol + NAD+ <=> p-Tolualdehyde + NADH + H+

[Compounds]
* NAD+ (C00003, C21H28N7O14P2)
* NADH (C00004, C21H29N7O14P2)
* H+ (C00080, H)
* 4-Methylbenzyl alcohol (C06757, C8H10O)
* p-Tolualdehyde (C06758, C8H8O)

[Substrate-product pairs]
* NAD+ / NADH (RC00001)
* 4-Methylbenzyl alcohol / p-Tolualdehyde (RC00116)

[Pathways]
* Xylene degradation (map00622)
* Metabolic pathways (map01100)
* Microbial metabolism in diverse environments (map01120)
* Degradation of aromatic compounds (map01220)

[Modules]
* Xylene degradation, xylene => methylbenzoate (M00537)

[Enzymes]
* aryl-alcohol dehydrogenase (EC 1.1.1.90)

[Orthologs]
* aryl-alcohol dehydrogenase (K00055)
